Camsap3 (MGI:MGI:1916947)
Organism: Mus musculus
Type: Gene Ontology causal activity model

Annotated activities:
- Camsap3 has microtubule minus-end binding [PMID 23169647]
Other statements:
- Camsap3 (located in microtubule cytoskeleton) [PMID 23169647]